Caption: Schematic representation of subcellular hydrogen peroxide (H2O2) metabolism and its generation by the pathway of photorespiration and subsequent signaling through the glutathione pool linked to the ascorbate/glutathione cycle, as well as the production of ascorbate in the mitochondria and its subsequent transport to the apoplast, where it is oxidized by apoplastic enzymes related to extracellular redox signaling pathways. AGC, Ascorbate-glutathione cycle; AO, ascorbate peroxidase; CAT, catalase; DH, dehydrogenase; DHA, dehydroascorbate; DHAR, DHA reductase; GO, glycolate oxidase; GR, glutathione reductase; MDHA, monodehydroascorbate; MDHAR, monodehydroascorbate reductase; OX, oxidase; PET, photosynthetic electron transfer chain; Pi, inorganic phosphate; POX, peroxidase; RET, respiratory electron transfer chain.
Paper: The Impact of Global Change Factors on Redox Signaling Underpinning Stress Tolerance. Sergi Munné-Bosch, et al. Plant Physiol. 2013 Jan;161(1):5-19. PMC3532280, F1
Pathway figure: The Impact of Global Change Factors on Redox Signaling Underpinning Stress Tolerance
